Pathway figure: Illustrative examples of extra-ribosomal tumour-suppressive roles of RPs in mammalian cells under stress
Paper: Extra-Ribosomal Roles for Ribosomal Proteins and Their Relevance to Tumour Suppression, Carcinogenesis and Cancer Progression. Sreepriya Pk, et al. Cancers (Basel). 2025 Sep;17(17). PMC12427379, F1
Automatic matches of the figure's words to Homo sapiens gene names (unchecked): MDM4, MDM2, DDIT3, E2F1, TRADD

Caption: Illustrative examples of extra-ribosomal tumour-suppressive roles of RPs in mammalian cells under stress. Under normal conditions, excess RPs are rapidly degraded by a ubiquitin–proteasome system [84]. However, cellular stress can result in an accumulation of free RPs in the cell [88], which can then perform a variety of extra-ribosomal functions [85]. Several RPs, such as L5, L11, and L22 bind to the E3 ubiquitin ligase MDM2, thereby preventing p53 ubiquitination and subsequent degradation in the nucleus [108,124,176,197]. Through this interaction, cell cycle arrest mediated by p53 ensues [108,124,176,197]. Together, RPs L11 and L5 can also inhibit c-Myc-induced cell proliferation by recruiting RISC to c-Myc mRNA, resulting in its degradation [129,130]. L22 is capable of binding to MDM4 pre-mRNA, resulting in an alternative method of splicing, which skips exon 6 and creates the non-functional MDM4-S [177]. MDM4-S lacks the ability to block p53 from binding to its transcriptional targets, allowing p53 to suppress cell proliferation [177]. Lastly, S3 engages in multiple growth-suppressive pathways under various conditions of stress: it (a) interacts with DNA-PK and DNA ligase IV to negatively regulate NHEJ and promote apoptosis [146], (b) upregulates pro-apoptotic proteins by interacting with E2F1 [148] and DDIT3 [149], (c) enhances JNK pathway activity by associating with TRADD to increase cellular sensitivity to apoptosis [150], and (d) suppresses cell invasion by binding to nm23-H1 to reduce ERK phosphorylation and MMP-9 secretion [155]
